# Fourth-generation cephalosporin
KEGG drug group DG01777

[Class]
- Antibacterial

[Members]
- Cefepime
- D02376  Cefepime (USAN/INN)
- D01157  Cefepime hydrochloride (USP); Cefepime dihydrochloride hydrate (JP18)  <JP/US>
- Cefpirome
- D07649  Cefpirome (INN)
- D01401  Cefpirome sulfate (JP18/USAN)
- Cefozopran
- D01052  Cefozopran (INN)
- D02233  Cefozopran hydrochloride (JP18)  <JP>

[Comment]
- ATC code: J01DE
